L-methionine biosynthesis via de novo pathway in Parvibaculum lavamentivorans (strain DS-1 / DSM 13023 / NCIMB 13966)

Class: Amino-acid biosynthesis

Sub-pathway: L-methionine from L-homocysteine (MetE route)
Step 1 of 1: 5-methyltetrahydropteroyltriglutamate--homocysteine methyltransferase, gene metE (Plav_0606), UniProt A7HQP6, EC 2.1.1.14
  5-methyltetrahydropteroyltri-L-glutamate + L-homocysteine = tetrahydropteroyltri-L-glutamate + L-methionine [RHEA:21196]
  Cofactors: Zn(2+)
  Function: Catalyzes the transfer of a methyl group from 5-methyltetrahydrofolate to homocysteine resulting in methionine formation.
  Evidence for the pathway: by sequence model
